Caption: Signaling pathways interface with Wnt/β-catenin signaling. Akt and p38α can both activate the canonical pathway by inhibiting GSK3β activity, preventing it from phosphorylating β-catenin. Akt phosphorylates GSK3β at the N terminus on Ser9, while P38α phosphorylates the C-terminal residue Ser839. Conversely, activation of the non-canonical Wnt/JNK pathway has been observed to inhibit nuclear accumulation of β-catenin under some circumstances. Release of calcium from intracellular stores, such as occurs when the Wnt/Ca2+pathway is activated, can lead to activation of nemo-like kinase (NLK), which directly phosphorylates TCF to inhibit interaction with β-catenin. Induction of nuclear factor of activated T cells (NFAT) via the Wnt/Ca2+pathway has also been observed to promote GSK3β-independent degradation of β-catenin, but the mechanism is poorly understood. MKKK mitogen-activated protein kinase (MAPK) kinase kinase, MKK MAPK kinase, PI3K phosphoinositide-3-kinase, PLC phospholipase C, PKC protein kinase C, CaMKII calcium/calmodulin-dependent kinase II, JNK c-Jun N-terminal kinase
Paper: Role of β-Catenin/TCF-4 Signaling in HIV Replication and Pathogenesis: Insights to Informing Novel Anti-HIV Molecular Therapeutics. Lisa J. Henderson, et al. J Neuroimmune Pharmacol. ;6(2):10.1007/s11481-011-9266-7. PMC3836044, Fig. 2
Pathway figure: Signaling pathways interface with Wnt/Beta-catenin signaling
